A human disease entry

## Genes
  HOXA1 (homeobox A1)

This disease is Athabascan brainstem dysgenesis syndrome.
KEGG disease H00727
Also called: Bosley-Salih-Alorainy syndrome
Category: Congenital malformation

Athabascan brainstem dysgenesis syndrome (ABDS) are HOXA1-related disorders marked by restricted ocular motility, sensorineural deafness, cerebrovascular malformations, and mental retardation. Cardiac malformations are also present in patients with these disorders.

## Classification
  Human diseases in ICD-11 classification > 20 Developmental anomalies > Multiple developmental anomalies or syndromes > LD2H  Syndromic genetic deafness

## Cross-references
  ICD-11: LD2H.Y
  MeSH: C535397
  OMIM: 601536

## References
  Bosley TM et al. The clinical spectrum of homozygous HOXA1 mutations. Am J Med Genet A 146A:1235-40 (2008) doi:10.1002/ajmg.a.32262
  Bosley TM et al. Clinical characterization of the HOXA1 syndrome BSAS variant. Neurology 69:1245-53 (2007) doi:10.1212/01.wnl.0000276947.59704.cf
  Holve S et al. Athabascan brainstem dysgenesis syndrome. Am J Med Genet A 120A:169-73 (2003) doi:10.1002/ajmg.a.20087
